Reaction: (2E,4Z,7Z)-octatrienoyl-CoA (MNXM1093459) + FADH2 (MNXM1105762) = (4Z,7Z)-octadienoyl-CoA (MNXM1093465) + FAD (MNXM1364149)
Not balanced or not checked.
Compounds:
- (2E,4Z,7Z)-octatrienoyl-CoA (MNXM1093459; biggM:oc247coa)
- FADH2 (MNXM1105762; chebi:58307), C27H33N9O15P2, charge -2, SMILES CC1=CC2=C(C=C1C)N(C[C@H](O)[C@H](O)[C@H](O)COP(=O)([O-])OP(=O)([O-])OC[C@H]1O[C@@H](N3C=NC4=C3N=CN=C4N)[C@H](O)[C@@H]1O)C1=C(N2)C(=O)NC(=O)N1
- (4Z,7Z)-octadienoyl-CoA (MNXM1093465; biggM:oc47coa)
- FAD (MNXM1364149; chebi:57692), C27H33N9O15P2, charge 0, SMILES CC1=CC2=C(C=C1C)N(C[C@H](O)[C@H](O)[C@H](O)COP(=O)(O)OP(=O)(O)OC[C@H]1O[C@@H](N3C=NC4=C3N=CN=C4N)[C@H](O)[C@@H]1O)C1=NC(=O)NC(=O)C1=N2

The same reaction in each source database:
- BiGG: Flavin adenine dinucleotide reduced + (2E,4Z,7Z)-octatrienoyl-CoA = Flavin adenine dinucleotide oxidized + (4Z,7Z)-octadienoyl-CoA

Names: Acyl-CoA dehydrogenase (8:2(4Z,7Z))

Source identifiers: BiGG ACOADH82_4Z7Z_m
MetaNetX MNXR154355
